Possible Homo sapiens genes, matched automatically to the figure's text: GNRH1, ESR2, AR

Caption: AR acts to enhance cancer cell motility, while ERβ is inherently anti-motility. Systemic therapy targeting AR is used to slow down the progression of cancer, perhaps by tipping the balance towards ERβ signaling. However, local ROS production serves to inactivate ERβ, and thus allows unopposed AR activity. It is the balance in action of these 2 receptors that ultimately can determine the motility of the cancer cells. Thus, therapies targeted at swaying the balance towards ERβ activity may serve to limit cancer cell motility by utilizing an inherent regulatory pathway.
Paper: Local Endocrine, Paracrine and Redox Signaling Networks Impact Estrogen and Androgen Crosstalk in the Prostate Cancer Microenvironment. Melanie J. Grubisha, et al. Steroids. ;78(6):538-541. PMC3644803, F1
Pathway figure: Local Endocrine, Paracrine and Redox Signaling Networks Impact Estrogen and Androgen Crosstalk in the Prostate Cancer Microenvironment
